Class: enzyme

Ligands:
Approved drug: ingenol mebutate (activator, activation; pKi 9.5; human; PMID 15126366)
10-Me-Aplog-1 (activator, activation; pKi 8.3; human; PMID 22625994)
RasGRP activator 1 (activator, binding; pKi 7.8; human; PMID 24794745)
Teleocidin B4 (activator, activation; human)
7-hydroxystaurosporine (inhibitor, inhibition; pIC50 7.5; human; PMID 8022414)
Gö 6976 (inhibitor, inhibition; pIC50 8.6; human; PMID 8486620)
Gö 6983 (inhibitor, inhibition; pIC50 8.1; human; PMID 8772178)
GF109203X (inhibitor, inhibition; pIC50 7.7; bovine; PMID 1874734)
Ro-32-0432 (inhibitor, inhibition; pIC50 8.0-8.1; bovine; PMID 8114006, 8373348)
balanol (inhibitor, inhibition; pIC50 7.5; human; PMID 8978850)
darovasertib (inhibitor, inhibition; pIC50 8.7; human)
enzastaurin (inhibitor, inhibition; pIC50 6.1; human; PMID 12749884)
forsythiaside (inhibitor, inhibition; pIC50 5.7; human; PMID 9834166)
ruboxistaurin (inhibitor, inhibition; pIC50 6.4; human; PMID 15380221)
sotrastaurin (inhibitor, inhibition; pIC50 8.7; human; PMID 19827831)

Target: protein kinase C alpha
Family: Delta subfamily
Genes: human PRKCA; mouse Prkca; rat Prkca